Tetradecanoylphorbol Acetate (part 16 of 18)
Oryctolagus cuniculus, Comparative Toxicogenomics Database, MeSH D013755

- [Tetradecanoylphorbol Acetate co-treated with Ionomycin] results in increased expression of SRSF1 mRNA (PMID 25613284)
- [Tetradecanoylphorbol Acetate co-treated with Ionomycin] results in increased expression of SRSF10 mRNA (PMID 25613284)
- [Tetradecanoylphorbol Acetate co-treated with Ionomycin] results in increased expression of SRSF6 mRNA (PMID 25613284)
- [Tetradecanoylphorbol Acetate co-treated with Ionomycin] results in increased expression of SRSF7 mRNA (PMID 25613284)
- [Tetradecanoylphorbol Acetate co-treated with Ionomycin] results in increased expression of SRSF9 mRNA (PMID 25613284)
- [Tetradecanoylphorbol Acetate co-treated with Ionomycin] results in decreased expression of SRXN1 mRNA (PMID 25613284)
- [Tetradecanoylphorbol Acetate co-treated with Ionomycin] results in decreased expression of SS18L2 mRNA (PMID 25613284)
- [Tetradecanoylphorbol Acetate co-treated with Ionomycin] results in increased expression of SSB mRNA (PMID 25613284)
- [Tetradecanoylphorbol Acetate co-treated with Ionomycin] results in decreased expression of SSC4D mRNA (PMID 25613284)
- [Tetradecanoylphorbol Acetate co-treated with Ionomycin] results in decreased expression of SSH2 mRNA (PMID 25613284)
- [Tetradecanoylphorbol Acetate co-treated with Ionomycin] results in increased expression of SSRP1 mRNA (PMID 25613284)
- [Tetradecanoylphorbol Acetate co-treated with Ionomycin] results in increased expression of SSTR2 mRNA (PMID 25613284)
- [Tetradecanoylphorbol Acetate co-treated with Ionomycin] results in increased expression of SSX2IP mRNA (PMID 25613284)
- [Tetradecanoylphorbol Acetate co-treated with Ionomycin] results in decreased expression of ST3GAL1 mRNA (PMID 25613284)
- [Tetradecanoylphorbol Acetate co-treated with Ionomycin] results in decreased expression of ST3GAL2 mRNA (PMID 25613284)
- [Tetradecanoylphorbol Acetate co-treated with Ionomycin] results in decreased expression of ST3GAL4 mRNA (PMID 25613284)
- [Tetradecanoylphorbol Acetate co-treated with Ionomycin] results in decreased expression of ST3GAL5 mRNA (PMID 25613284)
- [Tetradecanoylphorbol Acetate co-treated with Ionomycin] results in increased expression of ST3GAL6 mRNA (PMID 25613284)
- [Tetradecanoylphorbol Acetate co-treated with Ionomycin] results in increased expression of ST7 mRNA (PMID 25613284)
- [Tetradecanoylphorbol Acetate co-treated with Ionomycin] results in decreased expression of ST7L mRNA (PMID 25613284)
- [Tetradecanoylphorbol Acetate co-treated with Ionomycin] results in decreased expression of ST8SIA4 mRNA (PMID 25613284)
- [Tetradecanoylphorbol Acetate co-treated with Ionomycin] results in decreased expression of STAB1 mRNA (PMID 25613284)
- [Tetradecanoylphorbol Acetate co-treated with Ionomycin] results in decreased expression of STAG2 mRNA (PMID 25613284)
- [Tetradecanoylphorbol Acetate co-treated with Ionomycin] results in decreased expression of STAMBP mRNA (PMID 25613284)
- [Tetradecanoylphorbol Acetate co-treated with Ionomycin] results in increased expression of STAMBPL1 mRNA (PMID 25613284)
- [Tetradecanoylphorbol Acetate co-treated with Ionomycin] results in decreased expression of STAP1 mRNA (PMID 25613284)
- [Tetradecanoylphorbol Acetate co-treated with Ionomycin] results in decreased expression of STARD13 mRNA (PMID 25613284)
- [Tetradecanoylphorbol Acetate co-treated with Ionomycin] results in increased expression of STARD5 mRNA (PMID 25613284)
- [Tetradecanoylphorbol Acetate co-treated with Ionomycin] affects the expression of STARD8 mRNA (PMID 25613284)
- [Tetradecanoylphorbol Acetate co-treated with Ionomycin] affects the expression of STAT1 mRNA (PMID 25613284)
- [Tetradecanoylphorbol Acetate co-treated with Ionomycin] results in increased expression of STAT4 mRNA (PMID 25613284)
- [Tetradecanoylphorbol Acetate co-treated with Ionomycin] results in increased expression of STAT5B mRNA (PMID 25613284)
- [Tetradecanoylphorbol Acetate co-treated with Ionomycin] results in decreased expression of STAT6 mRNA (PMID 25613284)
- [Tetradecanoylphorbol Acetate co-treated with Ionomycin] results in decreased expression of STAU2 mRNA (PMID 25613284)
- [Tetradecanoylphorbol Acetate co-treated with Ionomycin] results in decreased expression of STEAP4 mRNA (PMID 25613284)
- [Tetradecanoylphorbol Acetate co-treated with Ionomycin] results in decreased expression of STIM1 mRNA (PMID 25613284)
- [Tetradecanoylphorbol Acetate co-treated with Ionomycin] results in decreased expression of STING1 mRNA (PMID 25613284)
- [Tetradecanoylphorbol Acetate co-treated with Ionomycin] results in increased expression of STIP1 mRNA (PMID 25613284)
- [Tetradecanoylphorbol Acetate co-treated with Ionomycin] results in decreased expression of STK10 mRNA (PMID 25613284)
- [Tetradecanoylphorbol Acetate co-treated with Ionomycin] results in decreased expression of STK11IP mRNA (PMID 25613284)
- [Tetradecanoylphorbol Acetate co-treated with Ionomycin] results in increased expression of STK17A mRNA (PMID 25613284)
- [Tetradecanoylphorbol Acetate co-treated with Ionomycin] results in decreased expression of STK17B mRNA (PMID 25613284)
- [Tetradecanoylphorbol Acetate co-treated with Ionomycin] results in decreased expression of STK38 mRNA (PMID 25613284)
- [Tetradecanoylphorbol Acetate co-treated with Ionomycin] affects the expression of STK4 mRNA (PMID 25613284)
- [Tetradecanoylphorbol Acetate co-treated with Ionomycin] results in decreased expression of STK40 mRNA (PMID 25613284)
- [Tetradecanoylphorbol Acetate co-treated with Ionomycin] results in increased expression of STMN1 mRNA (PMID 25613284)
- [Tetradecanoylphorbol Acetate co-treated with Ionomycin] results in decreased expression of STOM mRNA (PMID 25613284)
- [Tetradecanoylphorbol Acetate co-treated with Ionomycin] results in increased expression of STOML2 mRNA (PMID 25613284)
- [Tetradecanoylphorbol Acetate co-treated with Ionomycin] results in increased expression of STRAP mRNA (PMID 25613284)
- [Tetradecanoylphorbol Acetate co-treated with Ionomycin] results in decreased expression of STRBP mRNA (PMID 25613284)
- [Tetradecanoylphorbol Acetate co-treated with Ionomycin] results in decreased expression of STX10 mRNA (PMID 25613284)
- [Tetradecanoylphorbol Acetate co-treated with Ionomycin] results in increased expression of STX11 mRNA (PMID 25613284)
- [Tetradecanoylphorbol Acetate co-treated with Ionomycin] results in decreased expression of STX3 mRNA (PMID 25613284)
- [Tetradecanoylphorbol Acetate co-treated with Ionomycin] results in decreased expression of STX4 mRNA (PMID 25613284)
- [Tetradecanoylphorbol Acetate co-treated with Ionomycin] results in decreased expression of STX5 mRNA (PMID 25613284)
- [Tetradecanoylphorbol Acetate co-treated with Ionomycin] results in decreased expression of STXBP2 mRNA (PMID 25613284)
- [Tetradecanoylphorbol Acetate co-treated with Ionomycin] results in decreased expression of STXBP3 mRNA (PMID 25613284)
- [Tetradecanoylphorbol Acetate co-treated with Ionomycin] results in increased expression of SUB1 mRNA (PMID 25613284)
- [Tetradecanoylphorbol Acetate co-treated with Ionomycin] results in increased expression of SUDS3 mRNA (PMID 25613284)
- [Tetradecanoylphorbol Acetate co-treated with Ionomycin] results in decreased expression of SUGP1 mRNA (PMID 25613284)
- [Tetradecanoylphorbol Acetate co-treated with Ionomycin] affects the expression of SULT4A1 mRNA (PMID 25613284)
- [Tetradecanoylphorbol Acetate co-treated with Ionomycin] results in decreased expression of SUMO1 mRNA (PMID 25613284)
- [Tetradecanoylphorbol Acetate co-treated with Ionomycin] results in decreased expression of SUPT20H mRNA (PMID 25613284)
- [Tetradecanoylphorbol Acetate co-treated with Ionomycin] results in increased expression of SUPV3L1 mRNA (PMID 25613284)
- [Tetradecanoylphorbol Acetate co-treated with Ionomycin] results in decreased expression of SUSD3 mRNA (PMID 25613284)
- [Tetradecanoylphorbol Acetate co-treated with Ionomycin] results in decreased expression of SUSD6 mRNA (PMID 25613284)
- [Tetradecanoylphorbol Acetate co-treated with Ionomycin] results in increased expression of SUV39H2 mRNA (PMID 25613284)
- [Tetradecanoylphorbol Acetate co-treated with Ionomycin] results in increased expression of SUZ12 mRNA (PMID 25613284)
- [Tetradecanoylphorbol Acetate co-treated with Ionomycin] results in decreased expression of SVBP mRNA (PMID 25613284)
- [Tetradecanoylphorbol Acetate co-treated with Ionomycin] results in decreased expression of SVIL mRNA (PMID 25613284)
- [Tetradecanoylphorbol Acetate co-treated with Ionomycin] results in decreased expression of SWAP70 mRNA (PMID 25613284)
- [Tetradecanoylphorbol Acetate co-treated with Ionomycin] results in increased expression of SYAP1 mRNA (PMID 25613284)
- [Tetradecanoylphorbol Acetate co-treated with Ionomycin] results in decreased expression of SYK mRNA (PMID 25613284)
- [Tetradecanoylphorbol Acetate co-treated with Ionomycin] results in decreased expression of SYMPK mRNA (PMID 25613284)
- [Tetradecanoylphorbol Acetate co-treated with Ionomycin] results in decreased expression of SYNC mRNA (PMID 25613284)
- [Tetradecanoylphorbol Acetate co-treated with Ionomycin] results in increased expression of SYNCRIP mRNA (PMID 25613284)
- [Tetradecanoylphorbol Acetate co-treated with Ionomycin] results in decreased expression of SYNGR1 mRNA (PMID 25613284)
- [Tetradecanoylphorbol Acetate co-treated with Ionomycin] results in decreased expression of SYNJ1 mRNA (PMID 25613284)
- [Tetradecanoylphorbol Acetate co-treated with Ionomycin] results in increased expression of SYPL1 mRNA (PMID 25613284)
- [Tetradecanoylphorbol Acetate co-treated with Ionomycin] results in decreased expression of SYTL1 mRNA (PMID 25613284)
- [Tetradecanoylphorbol Acetate co-treated with Ionomycin] results in increased expression of TAB1 mRNA (PMID 25613284)
- [Tetradecanoylphorbol Acetate co-treated with Ionomycin] results in increased expression of TAC1 mRNA (PMID 25613284)
- [Tetradecanoylphorbol Acetate co-treated with Ionomycin] results in decreased expression of TACC1 mRNA (PMID 25613284)
- [Tetradecanoylphorbol Acetate co-treated with Ionomycin] results in increased expression of TADA2A mRNA (PMID 25613284)
- [Tetradecanoylphorbol Acetate co-treated with Ionomycin] results in increased expression of TAF11 mRNA (PMID 25613284)
- [Tetradecanoylphorbol Acetate co-treated with Ionomycin] results in increased expression of TAF13 mRNA (PMID 25613284)
- [Tetradecanoylphorbol Acetate co-treated with Ionomycin] results in increased expression of TAF1A mRNA (PMID 25613284)
- [Tetradecanoylphorbol Acetate co-treated with Ionomycin] results in decreased expression of TAF3 mRNA (PMID 25613284)
- [Tetradecanoylphorbol Acetate co-treated with Ionomycin] results in increased expression of TAF4B mRNA (PMID 25613284)
- [Tetradecanoylphorbol Acetate co-treated with Ionomycin] results in increased expression of TAF5L mRNA (PMID 25613284)
- [Tetradecanoylphorbol Acetate co-treated with Ionomycin] results in decreased expression of TAF6L mRNA (PMID 25613284)
- [Tetradecanoylphorbol Acetate co-treated with Ionomycin] affects the expression of TAGAP mRNA (PMID 25613284)
- [Tetradecanoylphorbol Acetate co-treated with Ionomycin] results in decreased expression of TANK mRNA (PMID 25613284)
- [Tetradecanoylphorbol Acetate co-treated with Ionomycin] results in decreased expression of TAOK3 mRNA (PMID 25613284)
- [Tetradecanoylphorbol Acetate co-treated with Ionomycin] results in increased expression of TAP1 mRNA (PMID 25613284)
- [Tetradecanoylphorbol Acetate co-treated with Ionomycin] results in decreased expression of TAPBP mRNA (PMID 25613284)
- [Tetradecanoylphorbol Acetate co-treated with Ionomycin] results in decreased expression of TAPBPL mRNA (PMID 25613284)
- [Tetradecanoylphorbol Acetate co-treated with Ionomycin] results in decreased expression of TAPT1 mRNA (PMID 25613284)
- [Tetradecanoylphorbol Acetate co-treated with Ionomycin] results in increased expression of TARBP1 mRNA (PMID 25613284)
- [Tetradecanoylphorbol Acetate co-treated with Ionomycin] results in increased expression of TARS1 mRNA (PMID 25613284)
- [Tetradecanoylphorbol Acetate co-treated with Ionomycin] results in decreased expression of TAX1BP1 mRNA (PMID 25613284)
- [Tetradecanoylphorbol Acetate co-treated with Ionomycin] results in decreased expression of TAX1BP3 mRNA (PMID 25613284)
- [Tetradecanoylphorbol Acetate co-treated with Ionomycin] results in decreased expression of TBC1D1 mRNA (PMID 25613284)
- [Tetradecanoylphorbol Acetate co-treated with Ionomycin] results in decreased expression of TBC1D10A mRNA (PMID 25613284)
- [Tetradecanoylphorbol Acetate co-treated with Ionomycin] results in decreased expression of TBC1D13 mRNA (PMID 25613284)
- [Tetradecanoylphorbol Acetate co-treated with Ionomycin] results in decreased expression of TBC1D14 mRNA (PMID 25613284)
- [Tetradecanoylphorbol Acetate co-treated with Ionomycin] results in increased expression of TBC1D19 mRNA (PMID 25613284)
- [Tetradecanoylphorbol Acetate co-treated with Ionomycin] results in decreased expression of TBC1D2 mRNA (PMID 25613284)
- [Tetradecanoylphorbol Acetate co-treated with Ionomycin] results in decreased expression of TBC1D2B mRNA (PMID 25613284)
- [Tetradecanoylphorbol Acetate co-treated with Ionomycin] results in increased expression of TBC1D30 mRNA (PMID 25613284)
- [Tetradecanoylphorbol Acetate co-treated with Ionomycin] results in decreased expression of TBC1D31 mRNA (PMID 25613284)
- [Tetradecanoylphorbol Acetate co-treated with Ionomycin] results in decreased expression of TBC1D4 mRNA (PMID 25613284)
- [Tetradecanoylphorbol Acetate co-treated with Ionomycin] results in decreased expression of TBC1D8 mRNA (PMID 25613284)
- [Tetradecanoylphorbol Acetate co-treated with Ionomycin] results in decreased expression of TBC1D9 mRNA (PMID 25613284)
- [Tetradecanoylphorbol Acetate co-treated with Ionomycin] results in decreased expression of TBC1D9B mRNA (PMID 25613284)
- [Tetradecanoylphorbol Acetate co-treated with Ionomycin] affects the expression of TBCB mRNA (PMID 25613284)
- [Tetradecanoylphorbol Acetate co-treated with Ionomycin] results in decreased expression of TBCC mRNA (PMID 25613284)
- [Tetradecanoylphorbol Acetate co-treated with Ionomycin] affects the expression of TBCE mRNA (PMID 25613284)
- [Tetradecanoylphorbol Acetate co-treated with Ionomycin] results in decreased expression of TBCEL mRNA (PMID 25613284)
- [Tetradecanoylphorbol Acetate co-treated with Ionomycin] results in increased expression of TBCK mRNA (PMID 25613284)
- [Tetradecanoylphorbol Acetate co-treated with Ionomycin] results in increased expression of TBKBP1 mRNA (PMID 25613284)
- [Tetradecanoylphorbol Acetate co-treated with Ionomycin] results in increased expression of TBP mRNA (PMID 25613284)
- [Tetradecanoylphorbol Acetate co-treated with Ionomycin] results in increased expression of TBRG4 mRNA (PMID 25613284)
- [Tetradecanoylphorbol Acetate co-treated with Ionomycin] results in increased expression of TBX21 mRNA (PMID 25613284)
- [Tetradecanoylphorbol Acetate co-treated with Ionomycin] results in increased expression of TBX6 mRNA (PMID 25613284)
- [Tetradecanoylphorbol Acetate co-treated with Ionomycin] results in decreased expression of TBXAS1 mRNA (PMID 25613284)
- [Tetradecanoylphorbol Acetate co-treated with Ionomycin] results in increased expression of TCERG1 mRNA (PMID 25613284)
- [Tetradecanoylphorbol Acetate co-treated with Ionomycin] results in decreased expression of TCF12 mRNA (PMID 25613284)
- [Tetradecanoylphorbol Acetate co-treated with Ionomycin] results in increased expression of TCF19 mRNA (PMID 25613284)
- [Tetradecanoylphorbol Acetate co-treated with Ionomycin] results in decreased expression of TCF7 mRNA (PMID 25613284)
- [Tetradecanoylphorbol Acetate co-treated with Ionomycin] results in increased expression of TCHH mRNA (PMID 25613284)
- [Tetradecanoylphorbol Acetate co-treated with Ionomycin] results in decreased expression of TCN1 mRNA (PMID 25613284)
- [Tetradecanoylphorbol Acetate co-treated with Ionomycin] results in increased expression of TCOF1 mRNA (PMID 25613284)
- [Tetradecanoylphorbol Acetate co-treated with Ionomycin] results in increased expression of TCP1 mRNA (PMID 25613284)
- [Tetradecanoylphorbol Acetate co-treated with Ionomycin] results in decreased expression of TCP11L1 mRNA (PMID 25613284)
- [Tetradecanoylphorbol Acetate co-treated with Ionomycin] results in decreased expression of TCP11L2 mRNA (PMID 25613284)
- [Tetradecanoylphorbol Acetate co-treated with Ionomycin] results in decreased expression of TCTA mRNA (PMID 25613284)
- [Tetradecanoylphorbol Acetate co-treated with Ionomycin] results in increased expression of TCTN2 mRNA (PMID 25613284)
- [Tetradecanoylphorbol Acetate co-treated with Ionomycin] results in increased expression of TDP1 mRNA (PMID 25613284)
- [Tetradecanoylphorbol Acetate co-treated with Ionomycin] results in decreased expression of TDRD3 mRNA (PMID 25613284)
- [Tetradecanoylphorbol Acetate co-treated with Ionomycin] results in decreased expression of TDRD7 mRNA (PMID 25613284)
- [Tetradecanoylphorbol Acetate co-treated with Ionomycin] results in increased expression of TEC mRNA (PMID 25613284)
- [Tetradecanoylphorbol Acetate co-treated with Ionomycin] results in decreased expression of TECPR2 mRNA (PMID 25613284)
- [Tetradecanoylphorbol Acetate co-treated with Ionomycin] results in decreased expression of TECTB mRNA (PMID 25613284)
- [Tetradecanoylphorbol Acetate co-treated with Ionomycin] results in increased expression of TENT4A mRNA (PMID 25613284)
- [Tetradecanoylphorbol Acetate co-treated with Ionomycin] results in decreased expression of TENT5A mRNA (PMID 25613284)
- [Tetradecanoylphorbol Acetate co-treated with Ionomycin] results in decreased expression of TENT5C mRNA (PMID 25613284)
- [Tetradecanoylphorbol Acetate co-treated with Ionomycin] results in decreased expression of TEP1 mRNA (PMID 25613284)
- [Tetradecanoylphorbol Acetate co-treated with Ionomycin] results in increased expression of TERF1 mRNA (PMID 25613284)
- [Tetradecanoylphorbol Acetate co-treated with Ionomycin] results in increased expression of TES mRNA (PMID 25613284)
- [Tetradecanoylphorbol Acetate co-treated with Ionomycin] results in increased expression of TET2 mRNA (PMID 25613284)
- [Tetradecanoylphorbol Acetate co-treated with Ionomycin] results in decreased expression of TET3 mRNA (PMID 25613284)
- [Tetradecanoylphorbol Acetate co-treated with Ionomycin] results in increased expression of TEX10 mRNA (PMID 25613284)
- [Tetradecanoylphorbol Acetate co-treated with Ionomycin] results in decreased expression of TEX14 mRNA (PMID 25613284)
- [Tetradecanoylphorbol Acetate co-treated with Ionomycin] results in decreased expression of TEX264 mRNA (PMID 25613284)
- [Tetradecanoylphorbol Acetate co-treated with Ionomycin] results in increased expression of TEX30 mRNA (PMID 25613284)
- [Tetradecanoylphorbol Acetate co-treated with Ionomycin] results in decreased expression of TEX9 mRNA (PMID 25613284)
- [Tetradecanoylphorbol Acetate co-treated with Ionomycin] results in increased expression of TFAM mRNA (PMID 25613284)
- [Tetradecanoylphorbol Acetate co-treated with Ionomycin] results in increased expression of TFDP1 mRNA (PMID 25613284)
- [Tetradecanoylphorbol Acetate co-treated with Ionomycin] results in decreased expression of TFDP2 mRNA (PMID 25613284)
- [Tetradecanoylphorbol Acetate co-treated with Ionomycin] results in decreased expression of TFE3 mRNA (PMID 25613284)
- [Tetradecanoylphorbol Acetate co-treated with Ionomycin] results in decreased expression of TFEB mRNA (PMID 25613284)
- [Tetradecanoylphorbol Acetate co-treated with Ionomycin] results in decreased expression of TFEC mRNA (PMID 25613284)
- [Tetradecanoylphorbol Acetate co-treated with Ionomycin] results in increased expression of TFPI mRNA (PMID 25613284)
- [Tetradecanoylphorbol Acetate co-treated with Ionomycin] results in increased expression of TGFA mRNA (PMID 25613284)
- [Tetradecanoylphorbol Acetate co-treated with Ionomycin] results in decreased expression of TGFB1 mRNA (PMID 25613284)
- [Tetradecanoylphorbol Acetate co-treated with Ionomycin] results in decreased expression of TGFB1I1 mRNA (PMID 25613284)
- [Tetradecanoylphorbol Acetate co-treated with Ionomycin] results in increased expression of TGFB2 mRNA (PMID 25613284)
- [Tetradecanoylphorbol Acetate co-treated with Ionomycin] results in decreased expression of TGFBI mRNA (PMID 25613284)
- [Tetradecanoylphorbol Acetate co-treated with Ionomycin] results in decreased expression of TGFBR1 mRNA (PMID 25613284)
- [Tetradecanoylphorbol Acetate co-treated with Ionomycin] results in decreased expression of TGFBR2 mRNA (PMID 25613284)
- [Tetradecanoylphorbol Acetate co-treated with Ionomycin] results in increased expression of TGIF1 mRNA (PMID 25613284)
- [Tetradecanoylphorbol Acetate co-treated with Ionomycin] results in decreased expression of TGM1 mRNA (PMID 25613284)
- [Tetradecanoylphorbol Acetate co-treated with Ionomycin] results in increased expression of TGM2 mRNA (PMID 25613284)
- [Tetradecanoylphorbol Acetate co-treated with Ionomycin] results in decreased expression of TGOLN2 mRNA (PMID 25613284)
- [Tetradecanoylphorbol Acetate co-treated with Ionomycin] results in increased expression of THAP2 mRNA (PMID 25613284)
- [Tetradecanoylphorbol Acetate co-treated with Ionomycin] results in decreased expression of THBS1 mRNA (PMID 25613284)
- [Tetradecanoylphorbol Acetate co-treated with Ionomycin] results in increased expression of THEM4 mRNA (PMID 25613284)
- [Tetradecanoylphorbol Acetate co-treated with Ionomycin] results in increased expression of THEMIS mRNA (PMID 25613284)
- [Tetradecanoylphorbol Acetate co-treated with Ionomycin] results in decreased expression of THEMIS2 mRNA (PMID 25613284)
- [Tetradecanoylphorbol Acetate co-treated with Ionomycin] results in increased expression of THOC1 mRNA (PMID 25613284)
- [Tetradecanoylphorbol Acetate co-treated with Ionomycin] results in increased expression of THOC3 mRNA (PMID 25613284)
- [Tetradecanoylphorbol Acetate co-treated with Ionomycin] results in decreased expression of THY1 mRNA (PMID 25613284)
- [Tetradecanoylphorbol Acetate co-treated with Ionomycin] affects the expression of THYN1 mRNA (PMID 25613284)
- [Tetradecanoylphorbol Acetate co-treated with Ionomycin] results in increased expression of TIAL1 mRNA (PMID 25613284)
- [Tetradecanoylphorbol Acetate co-treated with Ionomycin] affects the expression of TIAM1 mRNA (PMID 25613284)
- [Tetradecanoylphorbol Acetate co-treated with Ionomycin] results in increased expression of TIGIT mRNA (PMID 25613284)
- [Tetradecanoylphorbol Acetate co-treated with Ionomycin] affects the expression of TIMELESS mRNA (PMID 25613284)
- [Tetradecanoylphorbol Acetate co-treated with Ionomycin] results in increased expression of TIMM10 mRNA (PMID 25613284)
- [Tetradecanoylphorbol Acetate co-treated with Ionomycin] results in increased expression of TIMM17A mRNA (PMID 25613284)
- [Tetradecanoylphorbol Acetate co-treated with Ionomycin] results in increased expression of TIMM21 mRNA (PMID 25613284)
- [Tetradecanoylphorbol Acetate co-treated with Ionomycin] results in increased expression of TIMM8B mRNA (PMID 25613284)
- [Tetradecanoylphorbol Acetate co-treated with Ionomycin] results in decreased expression of TIMP2 mRNA (PMID 25613284)
- [Tetradecanoylphorbol Acetate co-treated with Ionomycin] results in increased expression of TIMP3 mRNA (PMID 25613284)
- [Tetradecanoylphorbol Acetate co-treated with Ionomycin] results in increased expression of TINAGL1 mRNA (PMID 25613284)
- [Tetradecanoylphorbol Acetate co-treated with Ionomycin] results in increased expression of TIPARP mRNA (PMID 25613284)
- [Tetradecanoylphorbol Acetate co-treated with Ionomycin] results in increased expression of TIPIN mRNA (PMID 25613284)
- [Tetradecanoylphorbol Acetate co-treated with Ionomycin] results in increased expression of TJP1 mRNA (PMID 25613284)
- [Tetradecanoylphorbol Acetate co-treated with Ionomycin] results in increased expression of TK1 mRNA (PMID 25613284)
- [Tetradecanoylphorbol Acetate co-treated with Ionomycin] results in decreased expression of TK2 mRNA (PMID 25613284)
- [Tetradecanoylphorbol Acetate co-treated with Ionomycin] results in decreased expression of TKFC mRNA (PMID 25613284)
- [Tetradecanoylphorbol Acetate co-treated with Ionomycin] results in decreased expression of TKT mRNA (PMID 25613284)
- [Tetradecanoylphorbol Acetate co-treated with Ionomycin] results in increased expression of TLCD1 mRNA (PMID 25613284)
- [Tetradecanoylphorbol Acetate co-treated with Ionomycin] results in increased expression of TLE1 mRNA (PMID 25613284)
- [Tetradecanoylphorbol Acetate co-treated with Ionomycin] results in decreased expression of TLK1 mRNA (PMID 25613284)
- [Tetradecanoylphorbol Acetate co-treated with Ionomycin] results in decreased expression of TLN1 mRNA (PMID 25613284)
- [Tetradecanoylphorbol Acetate co-treated with Ionomycin] results in decreased expression of TLR1 mRNA (PMID 25613284)
- [Tetradecanoylphorbol Acetate co-treated with Ionomycin] results in decreased expression of TLR10 mRNA (PMID 25613284)
- [Tetradecanoylphorbol Acetate co-treated with Ionomycin] results in decreased expression of TLR2 mRNA (PMID 25613284)
- [Tetradecanoylphorbol Acetate co-treated with Ionomycin] results in decreased expression of TLR3 mRNA (PMID 25613284)
- [Tetradecanoylphorbol Acetate co-treated with Ionomycin] results in decreased expression of TLR6 mRNA (PMID 25613284)
- [Tetradecanoylphorbol Acetate co-treated with Ionomycin] results in decreased expression of TLR8 mRNA (PMID 25613284)
- [Tetradecanoylphorbol Acetate co-treated with Ionomycin] results in decreased expression of TLR9 mRNA (PMID 25613284)
- [Tetradecanoylphorbol Acetate co-treated with Ionomycin] results in decreased expression of TM2D2 mRNA (PMID 25613284)
- [Tetradecanoylphorbol Acetate co-treated with Ionomycin] results in increased expression of TM2D3 mRNA (PMID 25613284)
- [Tetradecanoylphorbol Acetate co-treated with Ionomycin] results in increased expression of TM4SF19 mRNA (PMID 25613284)
- [Tetradecanoylphorbol Acetate co-treated with Ionomycin] results in decreased expression of TM4SF5 mRNA (PMID 25613284)
- [Tetradecanoylphorbol Acetate co-treated with Ionomycin] results in decreased expression of TM7SF3 mRNA (PMID 25613284)
- [Tetradecanoylphorbol Acetate co-treated with Ionomycin] results in decreased expression of TM9SF1 mRNA (PMID 25613284)
- [Tetradecanoylphorbol Acetate co-treated with Ionomycin] results in decreased expression of TM9SF4 mRNA (PMID 25613284)
- [Tetradecanoylphorbol Acetate co-treated with Ionomycin] results in increased expression of TMA16 mRNA (PMID 25613284)
- [Tetradecanoylphorbol Acetate co-treated with Ionomycin] results in increased expression of TMA7 mRNA (PMID 25613284)
- [Tetradecanoylphorbol Acetate co-treated with Ionomycin] results in decreased expression of TMBIM1 mRNA (PMID 25613284)
- [Tetradecanoylphorbol Acetate co-treated with Ionomycin] results in decreased expression of TMBIM6 mRNA (PMID 25613284)
- [Tetradecanoylphorbol Acetate co-treated with Ionomycin] results in decreased expression of TMCC1 mRNA (PMID 25613284)
- [Tetradecanoylphorbol Acetate co-treated with Ionomycin] results in decreased expression of TMCC2 mRNA (PMID 25613284)
- [Tetradecanoylphorbol Acetate co-treated with Ionomycin] affects the expression of TMCC3 mRNA (PMID 25613284)
- [Tetradecanoylphorbol Acetate co-treated with Ionomycin] results in decreased expression of TMCO1 mRNA (PMID 25613284)
- [Tetradecanoylphorbol Acetate co-treated with Ionomycin] results in decreased expression of TMCO4 mRNA (PMID 25613284)
- [Tetradecanoylphorbol Acetate co-treated with Ionomycin] results in decreased expression of TMED10 mRNA (PMID 25613284)
- [Tetradecanoylphorbol Acetate co-treated with Ionomycin] results in decreased expression of TMED8 mRNA (PMID 25613284)
- [Tetradecanoylphorbol Acetate co-treated with Ionomycin] results in decreased expression of TMEM102 mRNA (PMID 25613284)
- [Tetradecanoylphorbol Acetate co-treated with Ionomycin] results in decreased expression of TMEM106B mRNA (PMID 25613284)
- [Tetradecanoylphorbol Acetate co-treated with Ionomycin] affects the expression of TMEM126A mRNA (PMID 25613284)
- [Tetradecanoylphorbol Acetate co-treated with Ionomycin] results in decreased expression of TMEM131L mRNA (PMID 25613284)
- [Tetradecanoylphorbol Acetate co-treated with Ionomycin] results in decreased expression of TMEM143 mRNA (PMID 25613284)
- [Tetradecanoylphorbol Acetate co-treated with Ionomycin] results in decreased expression of TMEM14C mRNA (PMID 25613284)
- [Tetradecanoylphorbol Acetate co-treated with Ionomycin] results in decreased expression of TMEM154 mRNA (PMID 25613284)
- [Tetradecanoylphorbol Acetate co-treated with Ionomycin] results in decreased expression of TMEM156 mRNA (PMID 25613284)
- [Tetradecanoylphorbol Acetate co-treated with Ionomycin] results in increased expression of TMEM163 mRNA (PMID 25613284)
- [Tetradecanoylphorbol Acetate co-treated with Ionomycin] results in decreased expression of TMEM164 mRNA (PMID 25613284)
- [Tetradecanoylphorbol Acetate co-treated with Ionomycin] results in increased expression of TMEM165 mRNA (PMID 25613284)
- [Tetradecanoylphorbol Acetate co-treated with Ionomycin] results in increased expression of TMEM179B mRNA (PMID 25613284)
- [Tetradecanoylphorbol Acetate co-treated with Ionomycin] results in increased expression of TMEM18 mRNA (PMID 25613284)
- [Tetradecanoylphorbol Acetate co-treated with Ionomycin] results in decreased expression of TMEM192 mRNA (PMID 25613284)
- [Tetradecanoylphorbol Acetate co-treated with Ionomycin] results in decreased expression of TMEM204 mRNA (PMID 25613284)
- [Tetradecanoylphorbol Acetate co-treated with Ionomycin] results in increased expression of TMEM208 mRNA (PMID 25613284)
